3'(2'),5'-bisphosphate nucleotidase
EC 3.1.3.7
Class: Hydrolases > Acting on ester bonds > Phosphoric-monoester hydrolases
Systematic name: adenosine-3'(2'),5'-bisphosphate 3'(2')-phosphohydrolase
Also called: phosphoadenylate 3'-nucleotidase; 3'-phosphoadenylylsulfate 3'-phosphatase; 3'(2'),5'-bisphosphonucleoside 3'(2')-phosphohydrolase

Reaction:
- adenosine 3',5'-bisphosphate + H2O = AMP + phosphate

Reactions in KEGG:
- 3'-Phosphoadenylyl sulfate + H2O <=> Adenylyl sulfate + Orthophosphate (R00508)
- Adenosine 3',5'-bisphosphate + H2O <=> AMP + Orthophosphate (R00188)

Substrates:
- adenosine 3',5'-bisphosphate; H2O

Products:
- AMP; phosphate

Pathways:
- Sulfur metabolism (map00920)
- Metabolic pathways (map01100)
- Microbial metabolism in diverse environments (map01120)

Comment:
- Also acts on 3'-phosphoadenylyl sulfate, and on the corresponding 2'-phosphates.

Orthologs:
- 3'(2'), 5'-bisphosphate nucleotidase / inositol polyphosphate 1-phosphatase (SAL, K15422): Arabidopsis AT5G09290, SAL1, AT5G63990, SAL2
- bifunctional oligoribonuclease and PAP phosphatase NrnA (nrnA, K06881)
- 3'(2'), 5'-bisphosphate nucleotidase (cysQ, MET22, K01082): human BPNT1; budding yeast MET22; Arabidopsis AT4G05090, HL; E. coli cysQ
- Golgi-resident PAP phosphatase (IMPAD1, IMPA3, K15759): human BPNT2

History:
- EC 3.1.3.7 created 1961

References:
- BRUNNGRABER EG. Nucleotides involved in the enzymatic conjugation of phenols with sulfate. J Biol Chem 233:472-7 (1958) PMID:13563523
- Farooqui AA and Balasubramanian AS. Enzymatic dephosphorylation 3'-phosphoadenosine 5'-phoaphosulfate to adenosine 5'-phosphosulfate in sheep brain. Biochim Biophys Acta 198:56-65 (1970) PMID:4313079
- Ramaswamy SG and Jakoby WB. (2')3',5'-Bisphosphate nucleotidase. J Biol Chem 262:10044-7 (1987) PMID:3038862
- Lik-Shing Tsang M and Schiff JA. Properties of enzyme fraction A from Chlorella and copurification of 3' (2'), 5'-biphosphonucleoside 3' (2')-phosphohydrolase, adenosine 5'phosphosulfate sulfohydrolase and adenosine-5'-phosphosulfate cyclase activities. Eur J Biochem 65:113-21 (1976) PMID:179817
